Islets of Langerhans
Organism: Homo sapiens
Source: UniProt tissue, tissue

Members (5):
ERO1B, MAFA, NMNAT2, REM1, SOX13